DPYD (Homo sapiens): relations recorded in HumanCyc
These relations were computed from reaction records, so a cited paper may support only one of the underlying steps.

DPYD catalyses a step that follows the step catalysed by TYMP [PMID 718961, 1512248, 1590793, 7028324, 7284378, 8221682 and 2 more]; UCKL1 [PMID 14705962].